XB-ART-55695. NCBP2 modulates neurodevelopmental defects of the 3q29 deletion in Drosophila and Xenopus laevis models.PMID:32053595
GO-CAM causal activity model. Organism: Xenopus laevis.
Gene products: fbxo45.L, ncbp2.L, pak2.L

Activities:
1. activity of ncbp2.L [PMID 32053595]
   is causally upstream of or within brain development [PMID 32053595]
2. activity of ncbp2.L [PMID 32053595]
   is causally upstream of or within eye development [PMID 32053595]
3. activity of fbxo45.L [PMID 32053595]
   is causally upstream of or within brain development [PMID 32053595]
4. activity of fbxo45.L [PMID 32053595]
   is causally upstream of or within eye development [PMID 32053595]
5. activity of pak2.L [PMID 32053595]
   is causally upstream of or within brain development [PMID 32053595]
6. activity of pak2.L [PMID 32053595]
   is causally upstream of or within eye development [PMID 32053595]